Text mining of the figure suggests these Homo sapiens genes: CARD16, MBTPS1, MBTPS2, ELF2, ATF4, ATF6, DDIT3, EIF2AK3

Caption: Unfolded protein response and cell survival or death. (a) PERK provides cancer cell survival. PERK can activate ATF4, which upregulates the genes with roles in antioxidant response for survival. Moreover, PERK can stimulate Nrf2 to inactivate cell death signaling, CHOP, and phosphorylated elF2α to attenuate translation for survival. Another transmembrane protein of the UPR membrane, IRE-1, and ATF6 also have crucial roles in cancer cell survival. Under the moderate level of ER stress, activated IRE-1 removes the introns of inactivated XBP1 to form spliced XBP1 (XBP1s). XBP1s serves as a transcription factor and binds with the promoter of chaperone and ERAD genes for modifying or degrading misfolded proteins for cell survival. Besides, ATF6 translocates from the ER membrane to the Golgi body. After moving to the Golgi body, ATF6 is cleaved to release the transcription factor (active segment) that induces the expression of chaperones and ERAD []; (b) When cells are overloaded with misfolded proteins, three transmembrane proteins of UPR are inclined to trigger cell death signals. Activated PERK phosphorylates elF2 to block protein synthesis. Furthermore, inactive elF2 will induce ATF4, a transcription factor that promotes Noxa and CHOP (both are pro-apoptotic transcription factors). Then, CHOP stimulates Bim, a pro-apoptotic protein of Bcl-2 families, and directly activates Bax and Bak on the membrane of mitochondria to trigger apoptosis. Furthermore, once IRE-1 is phosphorylated by extensive UPR, it will recruit TRAF 2 and activate apoptosis signal-regulating kinase 1 (ASK1) to phosphorylate JNK. Activated JNK can inhibit anti-apoptotic proteins, such as Mcl-1 and Bcl-XL, to trigger cell death signaling. Another pathway, cleaved ATF6, also induces CHOP expression and leads to apoptosis.
Paper: Unfolded Protein Response (UPR) in Survival, Dormancy, Immunosuppression, Metastasis, and Treatments of Cancer Cells. Sheng-Kai Hsu, et al. Int J Mol Sci. 2019 May;20(10):2518. PMC6566956, F2a
Pathway figure: Unfolded Protein Response (UPR) in Survival, Dormancy, Immunosuppression, Metastasis, and Treatments of Cancer Cells
